Pathway figure: Graphical abstract
Paper: Autotaxin inhibition attenuates the aortic valve calcification by suppressing inflammation-driven fibro-calcific remodeling of valvular interstitial cells. Dohee Yoon, et al. BMC Med. 2024;22(NA). PMC10941471, F7
Text mining of the figure suggests these Homo sapiens genes: LPA, SMAD2, SMAD3

Caption: Graphical abstract. The proposed mechanism by which ATX inhibition regulates the pathological development of FCAVD is illustrated in the schematic diagram. In diseased valves, an inflammatory environment emerges, causing immune cells such as macrophages to infiltrate the valvular tissue and release inflammatory cytokines (e.g., IL-1β). ① This IL-1β upregulates the expression of LPAR1, which strengthens the action of ATX-LPA. In addition, Lp(a) carrying ATX and LPC accumulates in the valves, while activated VICs secrete additional ATX [12, 31]. ② ATX subsequently converts LPC into LPA, which binds to the increased LPA receptor (LPAR), activating the TGF-β signaling pathway [32]. ③ In turn, this activation promotes fibro-calcific remodeling by inducing the expression of CTGF and IL-6 via the TGF-β signaling axis. Importantly, ATX inhibition specifically hinders the activation of ATX-LPA enhancing TGF-β-linked signaling and ultimately alleviating fibrosis and calcium deposition in the activated VICs
